iron(III) vibriobactin (cpd46418) in ModelSEED biochemistry

formula C35H33FeN5O11, charge -3, mass 755.52; SMILES C[C@@H]1OC2c3cccc4[O-]->[Fe+3]567(<-[O-]c8cccc(C(=O)NCCCN(CCCNC(=O)[C@@H]1N=2)C(=O)[C@H]1N=C(c2cccc([O-]->5)c2[O-]->6)O[C@@H]1C)c8[O-]->7)<-[O-]c43; InChIKey XCZXQZJLNMPXIV-VBIAIPROSA-N

Synonyms: ferric vibriobactin

MetaCyc CPD-25438

Formed in:
- H2O [inside] + ATP [inside] + iron(III) vibriobactin [outside] => ADP [inside] + Phosphate [inside] + H+ [inside] + iron(III) vibriobactin [inside] (rxn58712)